Organism: Homo sapiens
Source: DIANA-TarBase

Experimentally supported targets (130):
ABL2 AC092835.2 ADAM10 ALDH5A1 ANAPC7 APEX1 APLP2 APP ARCN1 ARHGAP17 ARHGAP29 ATF7IP BAHD1 BAZ2A BCKDHA BCOR BLOC1S5-TXNDC5 BPTF BRWD1 CAPRIN1 CBX5 CD44 CD59 CDCA7L COBLL1
COMT CSF3 CSTF1 CUL3 DDX17 DDX3X DICER1 DNAJC16 DST EIPR1 ELP2 EPB41L1 EXT1 FAM167A FAR1 FGD4 FN1 FOXJ2 FOXK1 FXR1 GBE1 GK5 GPR107 HECTD1 HEG1
HEXIM1 IL33R IRF9 JUNB KAT6A KCNC3 KCTD12 KDM4A KDM6B KIF1B KIF5B KLHL28 KPNA4 LAMB2 LIG3 LMLN LSS LTBP1 MARCHF8 MGAT4B MIB1 MICAL3 MMP2 MSH6 MYH9
MYOF NEDD4 NEFM NIPAL3 NRIP1 NSMF PARP1 PCDHGA6 PCGF5 PIGG PMPCB PREB PRKCA PRKDC PRPF8 PSIP1 RASSF3 RBM47 RHEB RNF19A SEC24C SF3B1 SF3B3 SH3PXD2A SLC1A5
SLC25A53 SLC2A3 SMARCE1 SORL1 TAF6 TARS1 TMEM170A TMEM97 TNRC6B TRIB3 TRIM59 TSPO TXNDC12 UBE2G1 UBE4A USP24 USP37 USP6NL WIPI2 YAP1 ZCCHC2 ZDHHC9 ZMPSTE24 ZMYM4 ZNF264
ZNF354C ZNF433 ZNF460 ZNF543 ZSWIM4

microRNA: hsa-miR-199b-5p
